Pathway figure: Genomic characterization of a new endophytic Streptomyces kebangsaanensis identifies biosynthetic pathway gene clusters for novel phenazine antibiotic production
Paper: Genomic characterization of a new endophytic Streptomyces kebangsaanensis identifies biosynthetic pathway gene clusters for novel phenazine antibiotic production. Juwairiah Remali, et al. PeerJ. 2017;5:e3738. PMC5712208, F5

Caption: The phenazine structure might be derived from the combination of two biosynthetic pathways which are phenazine-1,6-dicarboxylic acid (PDC) and 4-methoxybenzene-1,2-diol (MBD). These two pathways are originated from the shikimic acid pathway. Dehydration process between two functional groups of hydroxyl that present in both PDC and MBD will form 6-((2-hydroxy-4-methoxyphenoxy) carbonyl) phenazine-1-carboxylic acid (HCPCA).
